Glycan: (Gal)2 (GlcNAc)1 (LFuc)2
KEGG glycan G00961

[Properties]
* Mass: 837.8
* Composition: (Gal)2 (GlcNAc)1 (LFuc)2

[Classification]
* Glycan epitopes [br08111.html]
